Alanine, aspartate and glutamate metabolism (SABIO-RK pathway)
Class: Amino Acid Metabolism

1. Cl- + Pyruvate + NH3 <-> H2O + 3-Chloro-L-alanine
   cysteine-S-conjugate beta-lyase (EC 4.4.1.13): Homo sapiens BCAT2 (O15382)
   cystathionine gamma-lyase (EC 4.4.1.1): Treponema denticola megL (Q73KL7)
   tryptophanase (EC 4.1.99.1): Proteus vulgaris tnaA (P28796)
2. NAD+ + 2 H2O + 3,4-Dihydro-2H-Pyrrole-2-carboxylate <-> NADH + H+ + L-Glutamate
   L-glutamate gamma-semialdehyde dehydrogenase (EC 1.2.1.88): Homo sapiens
3. L-Glutamine + D-Fructose 6-phosphate <-> L-Glutamate + D-Glucosamine 6-phosphate
   glutamine---fructose-6-phosphate transaminase (isomerizing) (EC 2.6.1.16): Bos taurus GFPT2 (Q08DQ2); Escherichia coli glmS (P17169); Rattus norvegicus Gfpt1 (P82808), Gfpt2 (Q4KMC4)
   inhibitors (-): UDP-N-acetyl-D-glucosamine; UDPglucose
4. ATP + H2O + L-Glutamine + Deamino-NAD+ <-> NAD+ + L-Glutamate + Diphosphate + AMP
   NAD+ synthase (glutamine-hydrolysing) (EC 6.3.5.1): Homo sapiens NADSYN1 (Q6IA69)
5. Pyruvate + ATP + Hydrogencarbonate <-> ADP + Phosphate + Oxaloacetate
   pyruvate carboxylase (EC 6.4.1.1): Bacillus thermodenitrificans pycA (Q05FZ3); Homo sapiens PC (P11498); Mustela vison; Saccharomyces cerevisiae PYC1 (P11154)
   activators (+): Acetyl-CoA; K+
   cofactors: Mg2+
6. 2 ATP + H2O + L-Glutamine + Hydrogencarbonate <-> 2 ADP + Phosphate + L-Glutamate + Carbamoyl phosphate
   carbamoyl-phosphate synthase (ammonia) (EC 6.3.4.16): Mus musculus Cps1 (Q8C196)
   carbamoyl-phosphate synthase (glutamine-hydrolysing) (EC 6.3.5.5): Bacillus subtilis pyrAA (P25993), pyrAB (P25994); Escherichia coli carB (P00968), carA (P0A6F1); Geobacillus stearothermophilus; Mesocricetus auratus CAD (P08955)
   activators (+): 5-Phospho-alpha-D-ribose 1-diphosphate; GTP; K+; Mg2+
   inhibitors (-): UTP
   cofactors: Mg2+
7. L-Glutamate + Diphosphate + 5-Phospho-beta-D-ribosylamine <-> H2O + L-Glutamine + 5-Phospho-alpha-D-ribose 1-diphosphate
   amidophosphoribosyltransferase (EC 2.4.2.14): Arabidopsis thaliana ASE2 (Q9STG9), ASE3 (Q9T0J5); Escherichia coli purF (P0AG16); Glycine max PUR1 (P52418); Rattus norvegicus Ppat (P35433)
   inhibitors (-): 6-Diazo-5-oxo-L-norleucine; AMP; DAS734; GMP; IMP; NH4+; XMP
   cofactors: Mg2+
8. ATP + H2O + L-Glutamine + XMP <-> L-Glutamate + Diphosphate + AMP + GMP
   GMP synthase (glutamine-hydrolysing) (EC 6.3.5.2): Rattus norvegicus Gmps (Q4V7C6)
9. L-Aspartate + GTP + IMP <-> Phosphate + GDP + N6-(1,2-Dicarboxyethyl)-AMP
   adenylosuccinate synthase (EC 6.3.4.4): Escherichia coli purA (P0A7D4); Schizosaccharomyces pombe ade2 (Q02787); Zea mays PURA (O24578)
   inhibitors (-): 5'-Phosphohydantocidin; AMP; GMP
   cofactors: Mg2+
10. ATP + L-Aspartate + tRNA(Asp) <-> Diphosphate + AMP + L-Aspartyl-tRNA(Asp)
   aspartate---tRNA ligase (EC 6.1.1.12): Escherichia coli aspS (P21889); Lactobacillus plantarum; Saccharomyces cerevisiae DPS1 (P04802), MSD1 (P15179); Thermococcus kodakaraensis aspS (Q52428); Thermus thermophilus aspS2 (Q9LCY8)
   aspartate---tRNAAsn ligase (EC 6.1.1.23): Chlamydia trachomatis aspS (O84546)
11. ATP + L-Glutamate + tRNA(Gln) <-> Diphosphate + AMP + L-Glutamyl-tRNA(Gln)
   glutamate---tRNAGln ligase (EC 6.1.1.24): Bacillus subtilis gltX (P22250)
   glutamate---tRNA ligase (EC 6.1.1.17): Thermosynechococcus elongatus
   activators (+): Regulatory factor beta
12. ATP + L-Asparagine + tRNA(Asn) <-> Diphosphate + AMP + L-Asparaginyl-tRNA(Asn)
13. ATP + L-Aspartate + tRNA(Asn) <-> Diphosphate + AMP + L-Aspartyl-tRNA(Asn)
   aspartate---tRNAAsn ligase (EC 6.1.1.23): Chlamydia trachomatis aspS (O84546)
   aspartate---tRNA ligase (EC 6.1.1.12): Thermus thermophilus
14. ATP + L-Alanine + tRNA(Ala) <-> Diphosphate + AMP + L-Alanyl-tRNA(Ala)
15. Acetyl-CoA + Carnitine <-> Coenzyme A + O-Acetyl-L-carnitine
   carnitine O-acetyltransferase (EC 2.3.1.7): Rattus norvegicus Crat (Q704S8)
16. ATP + L-Aspartate + L-Citrulline <-> Diphosphate + AMP + N(omega)-(L-Arginino)succinate
   argininosuccinate synthase (EC 6.3.4.5): Bos taurus ASS1 (P14568); Homo sapiens ASS1 (P00966); Rattus norvegicus; Sus scrofa
   inhibitors (-): ADP
17. Protein <-> L-Alanyl-tRNA(Ala)
18. Protein <-> L-Glutamyl-tRNA(Glu)
19. L-Alanine + Glyoxylate <-> Pyruvate + Glycine
   alanine---glyoxylate transaminase (EC 2.6.1.44): Arabidopsis thaliana AGT1 (Q56YA5); Canis familiaris; Felis silvestris catus; Homo sapiens AGXT (P21549); Mus musculus; Rattus norvegicus Agxt (P09139); Saccharomyces cerevisiae AGX1 (P43567)
   serine---glyoxylate transaminase (EC 2.6.1.45): Arabidopsis thaliana AGT1 (Q56YA5)
   kynurenine---oxoglutarate transaminase (EC 2.6.1.7): Homo sapiens AADAT (Q8N5Z0)
   4-aminobutyrate---pyruvate transaminase (EC 2.6.1.96): Arabidopsis thaliana POP2 (Q94CE5)
   cofactors: Pyridoxal phosphate
20. L-Glutamine + Glyoxylate <-> Glycine + 2-Oxoglutaramate
   glutamine---pyruvate transaminase (EC 2.6.1.15): Rattus norvegicus
   2-aminoadipate transaminase (EC 2.6.1.39): Homo sapiens AADAT (Q8N5Z0)
   cofactors: Pyridoxal phosphate
21. NAD+ + 2 H2O + (S)-1-Pyrroline-5-carboxylate <-> NADH + H+ + L-Glutamate
   L-glutamate gamma-semialdehyde dehydrogenase (EC 1.2.1.88): Bos taurus ALDH4A1 (A7YWE4); Rattus norvegicus Aldh4a1 (P0C2X9); Solanum tuberosum
   inhibitors (-): NaCl
22. 2 H2O + NADP+ + (S)-1-Pyrroline-5-carboxylate <-> H+ + L-Glutamate + NADPH
   L-glutamate gamma-semialdehyde dehydrogenase (EC 1.2.1.88): Solanum tuberosum
23. 2 Reduced glutathione + Dehydroascorbate <-> L-Ascorbate + Oxidized glutathione
   glutathione dehydrogenase (ascorbate) (EC 1.8.5.1): Arabidopsis thaliana; Caenorhabditis elegans gsto-1 (P34345); Spinacia oleracea Q9T2H6; Sus scrofa
24. L-Asparagine + 2-Oxo acid <-> L-Amino acid + 2-Oxosuccinamate
25. NADP+ + L-Homoserine <-> H+ + NADPH + L-Aspartate 4-semialdehyde
   homoserine dehydrogenase (EC 1.1.1.3): Arabidopsis thaliana AKHSDH2 (O81852), AKHSDH1 (Q9SA18); Escherichia coli thrA (P00561); Saccharomyces cerevisiae
   activators (+): Alanine; Cysteine; Isoleucine; Serine; Valine
   inhibitors (-): Cysteine; L-Lysine; L-Threonine; Leucine; Threonine
26. ADP + Phosphate + L-Glutamate + L-Glutaminyl-tRNA(Gln) <-> ATP + L-Glutamine + L-Glutamyl-tRNA(Gln)
   glutaminyl-tRNA synthase (glutamine-hydrolysing) (EC 6.3.5.7): Streptococcus pyogenes
   inhibitors (-): Adenosine 5-O-(3-thiotriphosphate); Trinitrophenyl-ATP; beta,gamma-Methylene ATP
27. ATP + L-Glutamate + tRNA(Glu) <-> Diphosphate + AMP + L-Glutamyl-tRNA(Glu)
   glutamate---tRNA ligase (EC 6.1.1.17): Bacillus subtilis gltX (P22250); Escherichia coli glnS (P00962), gltX (P04805); Saccharomyces cerevisiae GUS1 (P46655), MSE1 (P48525); Thermosynechococcus elongatus gltX (Q8DLI5); Thermus thermophilus gltX (P27000)
   Ligases forming aminoacyl-tRNA and related compounds (EC 6.1.1): Escherichia coli
   activators (+): Regulatory factor beta
   inhibitors (-): Glutamol-AMP
   cofactors: Zn2+
28. 2-Oxoglutarate + 2-Methylglutamate <-> L-Glutamate + CO2 + Levulinic acid
   4-aminobutyrate transaminase (EC 2.6.1.19): Escherichia coli gabT (P22256), puuE (P50457)
   cofactors: Pyridoxal phosphate
29. 2-Oxoglutarate + D-Glutamate <-> L-Glutamate + CO2 + Succinate semialdehyde
   4-aminobutyrate transaminase (EC 2.6.1.19): Escherichia coli gabT (P22256), puuE (P50457)
   cofactors: Pyridoxal phosphate
30. ATP + Hydroxylamine + D-Aspartate <-> ADP + Phosphate + D-Aspartylhydroxamate
   D-aspartate ligase (EC 6.3.1.12): Enterococcus hirae
31. L-Alanine + 4-Methyl-2-oxopentanoate <-> Pyruvate + L-Leucine
   alanine---oxo-acid transaminase (EC 2.6.1.12): Trypanosoma cruzi P33447
32. L-Glutamine + 4-Methylthio-2-oxobutanoate <-> L-Methionine + 2-Oxoglutaramate
   glutamine---pyruvate transaminase (EC 2.6.1.15): Rattus norvegicus
33. 2-Oxoglutaramate + L-Methionine S-oxide <-> L-Glutamine + 4-Methylsulfinyl-2-oxobutanoate
   glutamine---pyruvate transaminase (EC 2.6.1.15): Rattus norvegicus
34. 2-Oxoglutaramate + L-Glutamate methylester <-> L-Glutamine + 5-Methoxy-4,5-dioxopentanoate
   glutamine---pyruvate transaminase (EC 2.6.1.15): Rattus norvegicus
35. L-Glutamine + 3-Mercaptopyruvate <-> L-Cysteine + 2-Oxoglutaramate
   glutamine---pyruvate transaminase (EC 2.6.1.15): Rattus norvegicus
36. L-Glutamine + 3-Hydroxypyruvate <-> L-Serine + 2-Oxoglutaramate
   glutamine---pyruvate transaminase (EC 2.6.1.15): Rattus norvegicus
37. NAD+ + 2 L-Glutamate <-> NADH + H+ + L-Glutamine + 2-Oxoglutarate
   glutamate synthase (NADH) (EC 1.4.1.14): Bacillus subtilis gltB (O34399), gltA (P39812); Saccharomyces cerevisiae GLT1 (Q12680)
38. 2 L-Glutamate + NADP+ <-> H+ + L-Glutamine + NADPH + 2-Oxoglutarate
   glutamate synthase (NADPH) (EC 1.4.1.13): Bacillus subtilis gltB (O34399), gltA (P39812); Escherichia coli gltB (P09831), gltD (P09832)
   inhibitors (-): NAD+
39. NAD+ + H2O + L-Glutamate <-> NADH + H+ + NH3 + 2-Oxoglutarate
   glutamate dehydrogenase [NAD(P)+] (EC 1.4.1.3): Bos taurus GLUD1 (P00366); Homo sapiens GLUD1 (P00367), GLUD2 (P49448); Mustela vison; Pyrococcus furiosus gdhA (P80319); Pyrococcus horikoshii gdhA (P0CL73); Rattus norvegicus Glud1 (P10860); Spermophilus richardsonii; Sulfolobus solfataricus gdhA-2 (P80053); Thermococcus kodakaraensis gdhA (O59650)
   glutamate dehydrogenase (EC 1.4.1.2): Bacillus subtilis rocG (P39633); Chlamydomonas reinhardtii gdh (Q7XXT3); Clostridium symbiosum; Dictyostelium discoideum gluD (Q54KB7); Escherichia coli gdhA (P00370); Laccaria bicolor; Mycobacterium smegmatis gdh (A0R1C2), garA (P9WJA9); Pyrobaculum islandicum Q9Y8I4
   glutamate dehydrogenase (NADP+) (EC 1.4.1.4): Salmonella typhimurium gdhA (P15111)
   activators (+): ADP; AMP; KCl; Leucine; NaCl; NaI; Sodium acetate
   inhibitors (-): ATP; Diethylstilbestrol; GTP; GarA; KCl; NaCl; NaI; Palmitoyl-CoA; Potassium nitrate; Sodium acetate; Sulfite
40. H2O + L-Glutamate + NADP+ <-> H+ + NADPH + NH3 + 2-Oxoglutarate
   glutamate dehydrogenase (NADP+) (EC 1.4.1.4): Chlamydomonas reinhardtii gdh (Q7XXT3); Escherichia coli gdhA (P00370); Pyrobaculum islandicum Q9Y8I4; Salmonella typhimurium gdhA (P15111)
   glutamate dehydrogenase [NAD(P)+] (EC 1.4.1.3): Pyrococcus furiosus gdhA (P80319); Pyrococcus horikoshii gdhA (P0CL73); Rattus norvegicus Glud1 (P10860); Squalus acanthias; Sulfolobus solfataricus gdhA-2 (P80053); Thermococcus kodakaraensis gdhA (O59650)
   cofactors: Mg2+
41. ATP + L-Glutamate + NH3 <-> ADP + Phosphate + L-Glutamine
   glutamate---ammonia ligase (EC 6.3.1.2): Anabaena azollae glnA (Q9RHZ1); Arabidopsis thaliana GLN1-1 (Q56WN1), GLN1-2 (Q8LCE1), GLN1-4 (Q9FMD9), GLN1-3 (Q9LVI8); Bacillus caldolyticus; Bacillus subtilis glnA (P12425), tnrA (Q45666); Canis familiaris; Escherichia coli glnA (P0A9C5); Homo sapiens GLUL (P15104); Hordeum vulgare P13564, Q06378; Medicago truncatula O04998; Oryza sativa GLN1-2 (P14654), GLN1-1 (P14656); Phaseolus vulgaris P04771; Pseudomonas taetrolens; Ruminococcus albus; Zea mays GLN6 (P38559), GLN5 (P38562)
   glutamate---methylamine ligase (EC 6.3.4.12): Methylovorus mays A9ZPH9
   activators (+): Magnesium chloride; Mg2+; Mn2+; MnCl2
   inhibitors (-): AMP; L-Methionine sulfoximine; Phosphinothricin
   cofactors: Mg2+; Mn2+
42. L-Glutamate <-> CO2 + 4-Aminobutanoate
   glutamate decarboxylase (EC 4.1.1.15): Homo sapiens GAD2 (Q05329); Hordeum vulgare; Rattus norvegicus Gad1 (P18088), Gad2 (Q05683); Solanum tuberosum; Sus scrofa
   activators (+): Pyridoxal phosphate
   inhibitors (-): 2-Hydroxyglutarate; 2-Oxoglutarate; 3-Mercaptopropionate; Acetate; Adipate; Butanoate; Dodecanoate; Glutarate; Hexanoate; Indolebutyric acid; Isobutanoate; L-Aspartate; L-Aspartyl-beta-hydroxamate; L-Malate; L-gamma-Glutamyl hydroxamate; Levulinic acid; Octanoate; Oxaloacetate; Pentanoate; Pimelate; Propanoate; Sebacic acid; Suberic acid; Succinate; Thioglycolate; Thiomalate
   cofactors: Pyridoxal phosphate
43. ATP + L-Glutamate + L-Cysteine <-> ADP + Phosphate + gamma-L-Glutamyl-L-cysteine
   glutamate---cysteine ligase (EC 6.3.2.2): Arabidopsis thaliana GSH1 (P46309); Escherichia coli gshA (P0A6W9), gshA (P0A6X0), gshA (Q8X900); Pasteurella multocida gshAB (Q9CM00); Rattus norvegicus Gclc (P19468), Gclm (P48508); Streptococcus agalactiae gshAB (Q8DXM9)
   inhibitors (-): Cystamine; Reduced glutathione; S-Butyl-DL-homocysteine-[S,R]-sulfoximine
   cofactors: Mg2+; Mn2+
44. ADP + Phosphate + L-Glutamate + L-Asparaginyl-tRNA(Asn) <-> ATP + L-Glutamine + L-Aspartyl-tRNA(Asn)
45. L-Glutamate + 2-Oxoglutarate <-> L-Glutamate + CO2 + Succinate semialdehyde
   4-aminobutyrate transaminase (EC 2.6.1.19): Escherichia coli gabT (P22256), puuE (P50457)
   cofactors: Pyridoxal phosphate
46. Acetyl-CoA + D-Glucosamine 6-phosphate <-> Coenzyme A + N-Acetyl-D-glucosamine 6-phosphate
   glucosamine-phosphate N-acetyltransferase (EC 2.3.1.4): Aspergillus fumigatus AFUA_6G02460 (Q4WCU5); Homo sapiens GNPNAT1 (Q96EK6); Mus musculus Gnpnat1 (Q9JK38); Neurospora crassa NCU01902 (Q7SHA4); Oryza sativa GNA1 (Q5U9F2); Saccharomyces cerevisiae GNA1 (P43577); Sus scrofa
47. L-Alanine + Oxaloacetate <-> Pyruvate + L-Aspartate
48. L-Aspartate + Carbamoyl phosphate <-> Phosphate + N-Carbamoyl-L-aspartate
   aspartate carbamoyltransferase (EC 2.1.3.2): Bacillus subtilis pyrB (P05654); Enterococcus faecalis pyrB (Q9L4T8); Escherichia coli pyrB (P0A786); Mesocricetus auratus CAD (P08955)
   activators (+): Acetate
   inhibitors (-): 2,2-Dimethylsuccinate; Cl-; Diphosphate; Fumarate; Malate; Maleate; Succinate; Tris acetate; meso-Tartrate
49. Pyruvate + L-Glutamine <-> L-Alanine + 2-Oxoglutaramate
   glutamine---pyruvate transaminase (EC 2.6.1.15): Rattus norvegicus
50. H2O + L-Glutamine <-> L-Glutamate + NH3
   glutaminase (EC 3.5.1.2): Arabidopsis thaliana ADCS (Q8LPN3); Aspergillus oryzae; Bacillus subtilis glsA2 (O07637), glsA1 (O31465), pdxS (P37527), pdxT (P37528); Escherichia coli ansB (P00805), glsA2 (P0A6W0), glmS (P17169), glsA1 (P77454); Homo sapiens GLS (O94925), GLS2 (Q9UI32); Lactococcus lactis pyrG (Q9CI75); Rattus norvegicus Gls2 (P28492); Saccharomyces cerevisiae SNO1 (Q03144), SNZ1 (Q03148)
   CTP synthase (EC 6.3.4.2): Escherichia coli pyrG (P0A7E5); Lactococcus lactis pyrG (Q9CI75)
   Pentosyltransferases (EC 2.4.2): Saccharomyces cerevisiae HIS7 (P33734)
   glutaminyl-tRNA synthase (glutamine-hydrolysing) (EC 6.3.5.7): Streptococcus pyogenes
   glutamin-(asparagin-)ase (EC 3.5.1.38): Acinetobacter glutaminasificans ansB (P10172)
   Ammonia-lyases (EC 2.4.2 4.3.1): Thermotoga maritima hisF (Q9X0C6), hisH (Q9X0C8)
   amidophosphoribosyltransferase (EC 2.4.2.14): Escherichia coli purF (P0AG16)
   activators (+): 1-(5'-Phosphoribosyl)-5-amino-4-imidazolecarboxamide; 5-(5-Phospho-D-ribosylaminoformimino)-1-(5-phosphoribosyl)-imidazole-4-carboxamide; ATP; D-erythro-1-(Imidazol-4-yl)glycerol 3-phosphate; GTP; L-Glutamyl-tRNA(Gln); N-(5'-Phospho-D-1'-ribulosylformimino)-5-amino-1-(5''-phospho-D-ribosyl)-4-imidazolecarboxamide; N-(hydroxyimino)-5-aminoimidazole-4-carboxamide; NH4+; Phosphate; Phosphoarabinitolyl-formimino-AICAR-phosphate
   inhibitors (-): Acivicin; Ampicillin; Bis-2-(5-phenylacetimido-1,2,4-thiadiazol-2-yl)ethyl sulfide; Mg2+; Mn2+; N-(5'-Phospho-D-1'-ribulosylformimino)-5-amino-1-(5''-phospho-D-ribosyl)-4-imidazolecarboxamide; Penicillin; Phosphate
   cofactors: Adenosine 5-O-(3-thiotriphosphate); UTP
51. ATP + H2O + L-Aspartate + L-Glutamine <-> L-Asparagine + L-Glutamate + Diphosphate + AMP
52. L-Glutamine + 2-Oxoglutaramate <-> L-Glutamine + 2-Oxoglutaramate
   glutamine---pyruvate transaminase (EC 2.6.1.15): Rattus norvegicus
53. N6-(1,2-Dicarboxyethyl)-AMP <-> AMP + Fumarate
   adenylosuccinate lyase (EC 4.3.2.2): Bacillus subtilis purB (P12047); Homo sapiens ADSL (P30566)
   inhibitors (-): Adenosine phosphonobutyrate diphosphate
54. N(omega)-(L-Arginino)succinate <-> L-Arginine + Fumarate
   argininosuccinate lyase (EC 4.3.2.1): Anas platyrhynchos ASL1 (P24057), ASL2 (P24058); Bos taurus ASL (Q3SZJ0); Chlamydomonas reinhardtii ARG7 (P22675); Homo sapiens ASL (P04424); Rattus norvegicus Asl (P20673); Sus scrofa
   inhibitors (-): Citrulline
55. ATP + Glycine + gamma-L-Glutamyl-L-cysteine <-> ADP + Phosphate + Reduced glutathione
   glutathione synthase (EC 6.3.2.3): Pasteurella multocida gshAB (Q9CM00); Streptococcus agalactiae gshAB (Q8DXM9)
56. H2O + 2-Oxoglutaramate <-> NH3 + 2-Oxoglutarate
   omega-amidase (EC 3.5.1.3): Arabidopsis thaliana NLP3 (Q8RUF8); Rattus norvegicus
57. H2O + 2-Oxosuccinamate <-> NH3 + Oxaloacetate
   omega-amidase (EC 3.5.1.3): Arabidopsis thaliana NLP3 (Q8RUF8)
58. NAD+ + H2O + Succinate semialdehyde <-> NADH + H+ + Succinate
   succinate-semialdehyde dehydrogenase (NAD+) (EC 1.2.1.24): Acinetobacter baylyi tgnE (Q6F9G0); Homo sapiens ALDH5A1 (P51649)
   aldehyde dehydrogenase (NAD+) (EC 1.2.1.3): Bos taurus; Homo sapiens; Rattus norvegicus
   L-glutamate gamma-semialdehyde dehydrogenase (EC 1.2.1.88): Homo sapiens; Rattus norvegicus Aldh4a1 (P0C2X9)
   2,5-dioxovalerate dehydrogenase (EC 1.2.1.26): Acinetobacter baylyi ACIAD0131 (Q6FFQ0)
   succinate-semialdehyde dehydrogenase (NADP+) (EC 1.2.1.79): Mycobacterium tuberculosis gabD2 (P9WNX7), gabD1 (P9WNX9)
   inhibitors (-): AMP
59. H2O + NADP+ + Succinate semialdehyde <-> H+ + NADPH + Succinate
   2,5-dioxovalerate dehydrogenase (EC 1.2.1.26): Acinetobacter baylyi ACIAD0131 (Q6FFQ0); Halobacterium volcanii
   succinate-semialdehyde dehydrogenase (NADP+) (EC 1.2.1.79): Mycobacterium bovis; Mycobacterium smegmatis; Mycobacterium tuberculosis gabD2 (P9WNX7), gabD1 (P9WNX9)
   aldehyde reductase (EC 1.1.1.21): Sus scrofa
60. L-Alanine + 2-Oxoglutarate <-> Pyruvate + L-Glutamate
   tyrosine transaminase (EC 2.6.1.5): Trypanosoma cruzi P33447
   alanine transaminase (EC 2.6.1.2): Arabidopsis thaliana DAP (Q93ZN9), GGAT1 (Q9LR30), GGAT2 (Q9S7E9), ALD1 (Q9ZQI7); Escherichia coli alaA (P0A959), alaC (P77434); Hordeum vulgare P52894; Mustela vison; Panicum miliaceum P34106; Pyrococcus furiosus aat (Q9P9M8); Rattus norvegicus Gpt (P25409); Solanum lycopersicum; Sus scrofa GPT (P13191); Trypanosoma cruzi P33447
   aspartate transaminase (EC 2.6.1.1): Methanococcus aeolicus
   activators (+): Pyridoxal phosphate
   inhibitors (-): Aminooxyacetate
   cofactors: Pyridoxal phosphate
61. L-Aspartate + 2-Oxoglutarate <-> L-Glutamate + Oxaloacetate
   aspartate transaminase (EC 2.6.1.1): Arabidopsis thaliana ASP5 (P46248), ASP1 (P46643), ASP3 (P46644), ASP2 (P46645), PAT (Q9SIE1); Avena sativa; Bacillus brevis; Bacillus sp. P23034; Escherichia coli aspC (P00509); Homo sapiens GOT1 (P17174); Lupinus albus; Megathyrsus maximus; Methanococcus aeolicus; Mustela vison; Panicum miliaceum pcAAT2 (Q42391), Q42425, pmAAT1 (Q43057), pmAAT3 (Q43305); Petunia hybrida PPA-AT (E9L7A5); Pinus pinaster AAT (Q5F4K8); Rattus norvegicus Got2 (P00507), Got1 (P13221); Rattus rattus Got2 (P00507), Got1 (P13221); Rhizobium meliloti aatB (Q06191); Sus scrofa; Thermus thermophilus aspC (Q56232)
   tyrosine transaminase (EC 2.6.1.5): Trypanosoma cruzi P33447
   aromatic-amino-acid transaminase (EC 2.6.1.57): Bacillus brevis
   branched-chain-amino-acid transaminase (EC 2.6.1.42): Bacillus brevis
   4-aminobutyrate transaminase (EC 2.6.1.19): Escherichia coli gabT (P22256), puuE (P50457)
   2-aminoadipate transaminase (EC 2.6.1.39): Thermus thermophilus lysN (Q72LL6)
   activators (+): L-Glutamine; cis-Aconitate; trans-Aconitate
   inhibitors (-): Fumarate; Glutarate; Isocitrate; L-2-Amino-5-methoxy-5-oxopentanoic acid; L-Cysteate; L-Glutamine; Malate; Maleate; Succinate; trans-Aconitate
   cofactors: Pyridoxal phosphate
62. 2-Oxoglutarate + beta-Alanine <-> L-Glutamate + 3-Oxopropanoate
   4-aminobutyrate transaminase (EC 2.6.1.19): Rattus norvegicus Abat (P50554)
   inhibitors (-): 4-Aminobutanoate
63. 2-Oxoglutarate + 4-Aminobutanoate <-> L-Glutamate + Succinate semialdehyde
   4-aminobutyrate transaminase (EC 2.6.1.19): Escherichia coli gabT (P22256), puuE (P50457); Homo sapiens ABAT (P80404); Mus musculus; Rattus norvegicus Abat (P50554); Sus scrofa ABAT (P80147)
   inhibitors (-): Aminooxyacetate; Glutarate; Maleate; Succinate
64. L-Aspartate <-> NH3 + Fumarate
   aspartate ammonia-lyase (EC 4.3.1.1): Escherichia coli aspA (P0AC38)
   cofactors: Mg2+
65. H2O + L-Aspartate + O2 <-> NH3 + H2O2 + Oxaloacetate
   L-amino-acid oxidase (EC 1.4.3.2): Bungarus fasciatus A8QL52
   D-amino-acid oxidase (EC 1.4.3.3): Sus scrofa
   D-aspartate oxidase (EC 1.4.3.1): Homo sapiens DDO (Q99489)
   cofactors: FAD
66. L-Aspartate <-> L-Alanine + CO2
   cystathionine gamma-lyase (EC 4.4.1.1): Treponema denticola
67. ATP + L-Aspartate <-> ADP + 4-Phospho-L-aspartate
   aspartate kinase (EC 2.7.2.4): Arabidopsis thaliana AK2 (O23653), AKHSDH2 (O81852), AK1 (Q9LYU8), AK3 (Q9S702), AKHSDH1 (Q9SA18); Daucus carota P37142; Escherichia coli thrA (P00561), lysC (P08660); Pseudomonas stutzeri ask (A4VFY3), lysC (A4VJB4); Saccharomyces cerevisiae HOM3 (P10869); Streptococcus mutans; Thermus thermophilus ask (P61489)
   activators (+): Alanine; Cysteine; Isoleucine; Leucine; Serine; Valine
   inhibitors (-): KCl; L-Lysine; L-Threonine; Leucine; Lysine; NaCl; S-Adenosyl-L-methionine; Threonine
68. ATP + L-Aspartate + NH3 <-> L-Asparagine + Diphosphate + AMP
69. L-Aspartate + Acetyl-CoA <-> Coenzyme A + N-Acetyl-L-aspartate
70. L-Aspartate <-> CO2 + beta-Alanine
   aspartate 1-decarboxylase (EC 4.1.1.11): Escherichia coli panD (P0A790), panD (P0C7I4); Homo sapiens GADL1 (Q6ZQY3)
   inhibitors (-): 3-Hydroxyaspartic acid; D-Serine; L-Cysteate; L-Glutamate; L-Serine; Oxaloacetate; Succinate
   cofactors: Pyridoxal phosphate; Pyruvate
71. L-Aspartate <-> D-Aspartate
   aspartate racemase (EC 5.1.1.13): Bifidobacterium bifidum mar (Q5NU23); Enterococcus hirae; Pyrococcus horikoshii PH0670 (O58403)
   inhibitors (-): Citrate
72. H2O + N-Carbamoyl-L-aspartate <-> L-Aspartate + CO2 + NH3
73. L-Alanine <-> D-Alanine
   alanine racemase (EC 5.1.1.1): Bacillus subtilis; Enterococcus faecalis; Escherichia coli alr (P0A6B4); Geobacillus stearothermophilus alr (P10724); Mycobacterium avium alr (Q9L888); Mycobacterium tuberculosis alr (P9WQA9); Pelagibacter ubique metC (Q4FME3); Pseudomonas aeruginosa; Pseudomonas fluorescens; Pyrococcus horikoshii PH0782 (O58478); Salmonella enteritidis A0A6C7HRU5, A0A6C7HV45, A0A6C7HVY8; Salmonella typhimurium dadX (P06191); Streptomyces lavendulae; Thermotoga maritima aar (Q9X0Z7), TM_1597 (Q9X1T3); Treponema denticola; Wolbachia pipientis aar (Q73GL9)
   D-amino-acid transaminase (EC 2.6.1.21): Bacillus sp. dat (P19938)
   amino-acid racemase (EC 5.1.1.10): Pyrococcus horikoshii PH0138 (O57878)
   inhibitors (-): 3-Chloro-D-alanine; 3-Chloro-L-alanine; 3-Fluoro-D-alanine; 3-Fluoro-L-alanine; O-Acetyl-D-serine; O-Carbamyl-D-serine
   cofactors: Pyridoxal phosphate
74. NAD+ + H2O + L-Alanine <-> Pyruvate + NADH + H+ + NH3
   valine dehydrogenase (NADP+) (EC 1.4.1.8): Streptomyces fradiae vdh (P40176)
   alanine dehydrogenase (EC 1.4.1.1): Bacillus subtilis ald (Q08352)
   inhibitors (-): D-Alanine; D-Lactate; L-Lactate; Oxamate
75. L-Alanine + 3-Oxopropanoate <-> Pyruvate + beta-Alanine
76. H2O + L-Asparagine <-> L-Aspartate + NH3
   asparaginase (EC 3.5.1.1): Arabidopsis thaliana At3g16150 (Q8GXG1); Escherichia coli ansB (P00805); Mycobacterium tuberculosis ansA (P9WPX5); Nostoc sp. all3922 (Q8YQB1); Saccharomyces cerevisiae ASP3-1 (P0CZ17); Solanum lycopersicum LOC101245157 (A0A3Q7H1V9); Synechocystis sp. sll0422 (P74383)
   glutamin-(asparagin-)ase (EC 3.5.1.38): Acinetobacter glutaminasificans ansB (P10172)
   N4-(beta-N-acetylglucosaminyl)-L-asparaginase (EC 3.5.1.26): Elizabethkingia meningoseptica; Homo sapiens AGA (P20933)
   beta-aspartyl-peptidase (EC 3.4.19.5): Arabidopsis thaliana At5g08100 (P50287); Escherichia coli iaaA (P37595); Lupinus luteus Q9ZSD6
   cofactors: K+
77. NAD+ + 2 Reduced glutathione <-> NADH + H+ + Oxidized glutathione
   glutathione-disulfide reductase (EC 1.8.1.7): Allochromatium vinosum Alvin_1323 (D3RSV1)
   glutathione amide reductase (EC 1.8.1.16): Chromatium gracile garB (D0VWY5)
   inhibitors (-): ADP; AMP; ATP
   cofactors: FAD
78. 2 Reduced glutathione <-> Oxidized glutathione
79. NAD+ + Coenzyme A + 3-Oxopropanoate <-> NADH + H+ + CO2 + Acetyl-CoA
   malonate-semialdehyde dehydrogenase (acetylating) (EC 1.2.1.18): Prototheca zopfii; Rattus norvegicus Aldh6a1 (Q02253)
   methylmalonate-semialdehyde dehydrogenase (acylating) (EC 1.2.1.27): Bacillus subtilis iolA (P42412)
80. NADP+ + Coenzyme A + 3-Oxopropanoate <-> H+ + NADPH + CO2 + Acetyl-CoA
81. H2O + N-Acetyl-L-aspartate <-> L-Aspartate + Acetate
   aminoacylase (EC 3.5.1.14): Lactococcus lactis subsp. cremoris Q9AH13
82. ATP + L-Histidine + beta-Alanine <-> Diphosphate + AMP + Carnosine
   carnosine synthase (EC 6.3.2.11): Gallus gallus; Homo sapiens; Mus musculus; Rattus norvegicus
   inhibitors (-): 3-Methylhistidine; N(pai)-Methyl-L-histidine
83. H2O + O2 + D-Aspartate <-> NH3 + H2O2 + Oxaloacetate
   D-amino-acid oxidase (EC 1.4.3.3): Rhodosporidium toruloides DAO1 (P80324)
   D-aspartate oxidase (EC 1.4.3.1): Caenorhabditis elegans ddo-3 (O01739), ddo-1 (O45307), ddo-2 (Q19564); Homo sapiens DDO (Q99489)
   cofactors: FAD
84. H2O + Carnosine <-> L-Histidine + beta-Alanine
   beta-Ala-His dipeptidase (EC 3.4.13.20): Homo sapiens CNDP1 (Q96KN2); Rattus norvegicus
   cytosol nonspecific dipeptidase (EC 3.4.13.18): Homo sapiens; Rattus norvegicus
   activators (+): Cd2+; Mn2+
   cofactors: Mn2+
85. 2 ATP + H2O + CO2 + NH3 <-> 2 ADP + Phosphate + Carbamoyl phosphate
   carbamoyl-phosphate synthase (ammonia) (EC 6.3.4.16): Homo sapiens CPS1 (P31327); Rattus norvegicus; Sus scrofa
   carbamoyl-phosphate synthase (glutamine-hydrolysing) (EC 6.3.5.5): Escherichia coli carB (P00968), carA (P0A6F1); Geobacillus stearothermophilus carA (P54324), carB (Q9ZB63)
   activators (+): N-Acetyl-L-glutamate
   cofactors: Mg2+